# MAJOR AFFECTIVE DISORDER 2
Organism: Homo sapiens
Source: DisGeNet, disease

Members (18):
- ACE, CDH17, CUX2, DAO, DDC, FZD4, GPRC5D, HMGXB4, IMPACT, ITGA9, KCNQ2, MAGI1, MAGI2, MLC1, PHETA1, PRKCZ, PTPA, TOM1